Pathway: L-proline biosynthesis
Organism: Neisseria gonorrhoeae (strain ATCC 700825 / FA 1090)

Class: Amino-acid biosynthesis

Sub-pathway: L-glutamate 5-semialdehyde from L-glutamate
Step 2 of 2: Gamma-glutamyl phosphate reductase, gene proA (NGO_0850), UniProt Q5F8D3, EC 1.2.1.41
  L-glutamate 5-semialdehyde + phosphate + NADP(+) = L-glutamyl 5-phosphate + NADPH + H(+) [RHEA:19541]
  Location: Cytoplasm
  Function: Catalyzes the NADPH-dependent reduction of L-glutamate 5-phosphate into L-glutamate 5-semialdehyde and phosphate. The product spontaneously undergoes cyclization to form 1-pyrroline-5-carboxylate.
  Evidence for the pathway: by sequence model
